Dihydro-beta-Erythroidine
Mustela putorius furo, Comparative Toxicogenomics Database, MeSH D004079

Interactions in context:
- Dihydro-beta-Erythroidine results in decreased activity of [CHRNA4 protein alternative form binds to CHRNB2 protein alternative form] (PMID 16569710)
- Dihydro-beta-Erythroidine results in decreased activity of [CHRNA4 protein binds to CHRNB2 protein] (PMID 16569710)
